EC 2.4.1.16: chitin synthase (BRENDA) (part 3 of 9)

Substrates and products (continued):
- UDP-N-acetyl-D-glucosamine + [1,4-(N-acetyl-beta-D-glucosaminyl)]n -> UDP + [1,4-(N-acetyl-beta-D-glucosaminyl)]n+1; Athelia rolfsii, Apodachlya sp., Neurospora crassa, Agaricus bisporus, Trichoplusia ni, Hyalophora cecropia, Tenebrio molitor, Galleria mellonella, Tribolium castaneum, Tribolium confusum, Tribolium brevicornis, Saccharomyces cerevisiae, Coprinopsis cinerea, Absidia glauca, Candida albicans, Botrytis cinerea, Amylomyces rouxii, Aspergillus nidulans, Amylomyces rouxii IM-80 / CCUG 22422 / CBS 416.77 / CCM F-220 / DSM 1191 / ATCC 24905, Umbelopsis vinacea, Aspergillus flavus, Artemia salina, Mortierella pusilla, Mortierella candelabrum, Ustilago maydis, Rhizopus microsporus var. oligosporus, Exophiala dermatitidis, Aspergillus oryzae, Chlorovirus CVK2, Brugia malayi, Dirofilaria immitis, Saprolegnia monoica [Cohen 1986, Huizar 1985, Selitrennikoff 1985, Selitrennikoff 1984, Haenseler 1983, Cohen 1982, Cohen 1980, Cabib 1987, Pfefferle 1990, Machida 1993, Cabib 1991, Faehnrich 1981, Gow 1984, Hardy 1983, Causier 1994, Ulane 1976, Selitrennikoff 1979, Lopez-Romero 1978, Ryder 1977, Rast 1981, Peberdy 1975, Gooday 1975, De Rousett-Hall 1975, Montgomery 1984, Moore 1976]
- UDP-N-acetyl-D-glucosamine + [1,4-(N-acetyl-beta-D-glucosaminyl)]n -> UDP + [1,4-(N-acetyl-beta-D-glucosaminyl)]n+1; further papers [Duran 1978, Horst 1981, Adjimani 1985, Orlean 1987, Ruiz-Herrera 1977, Leal-Morales 1994a, Valdivieso 1999, Tatsuno 1997, Uchida 1996, Lucero 2002, Wang 2002, Leal-Morales 1994b, Nagahashi 1995, Muller 2002, Kawasaki 2002, Harris 2000, Leal-Morales 1997]
- UDP-N-acetyl-D-glucosamine + [1,4-(N-acetyl-beta-D-glucosaminyl)]n -> UDP + [1,4-(N-acetyl-beta-D-glucosaminyl)]n+1 (most chitin is synthesized by Chs3p, which deposites chitin in the lateral cell wall and in the bud-neck region during cell division. Chs3p-dependent chitin synthesis is regulated both by the level of intermediates of the UDP-GlcNAc-biosynthetic pathways and by an increase in the activity of the enzyme in the plasma membrane); Saccharomyces cerevisiae [Bulik 2003]
- UDP-N-acetyl-D-glucosamine + [1,4-(N-acetyl-beta-D-glucosaminyl)]n -> UDP + [1,4-(N-acetyl-beta-D-glucosaminyl)]n+1 (product: chitin); Saccharomyces cerevisiae, Stomoxys calcitrans, Neocallimastix frontalis, Choanephora cucurbitarum, Phascolomyces articulosus, Phycomyces blakesleeanus [Sburlati 1986, Mayer 1980, Gay 1989, Manocha 1985, Nung Jan 1974]
- UDP-N-acetyl-D-glucosamine + [1,4-(N-acetyl-beta-D-glucosaminyl)]n -> UDP + [1,4-(N-acetyl-beta-D-glucosaminyl)]n+1 (the enzyme itself is capable both of initiating chitin chains without a primer and of determining their length; product: at low concentrations of UDP-GlcNAc, no insoluble chitin is formed. Instead N-acetylglucosamine is incorporated into water-soluble products); Saccharomyces cerevisiae [Kang 1984]
- UDP-N-acetyl-D-glucosamine + [4-N-acetyl-beta-D-glucosaminyl-(1-)]n -> UDP + [4-N-acetyl-beta-D-glucosaminyl-(1-)]n+1; Saccharomyces cerevisiae, Candida albicans [Kang 2008]
- UDP-N-acetyl-D-glucosamine + N-acetyl-D-glucosamine -> UDP + 1,4-(N-acetyl-beta-D-glucosaminyl)2; Saccharomyces cerevisiae, Saccharomyces cerevisiae CGMCC2.145, Saprolegnia monoica, Rhizopus arrhizus, Bombyx mori, Mythimna separata [Faehnrich 1981, Noureldin 2018, Brown 2016, Salgado-Lugo 2016, Xu 2017, Zhai 2017]

Metals and ions:
- Ca2+ (may replace the activating effect of Mg2+); Rhizopus arrhizus [Salgado-Lugo 2016]
- Ca2+ (slight increase in activity); Choanephora cucurbitarum, Phascolomyces articulosus, Mortierella pusilla, Mortierella candelabrum [Manocha 1985, Adjimani 1985]
- Co2+ (absolute requirement for a divalent cation. Mg2+, Mn2+ or Co2+); Saccharomyces cerevisiae [Cabib 1987]
- Co2+ (chitin synthase 2 requires Co2+ rather than Mg2+); Saccharomyces cerevisiae [Leal-Morales 1994b]
- Co2+ (divalent cation required, chitin synthase 2 shows highest activity with chitin synthase 2); Saccharomyces cerevisiae [Valdivieso 1999]
- Co2+ (in stimulation of Chs2 Co2+ is twice as effective on an enzyme activated by trypsin); Saccharomyces cerevisiae [Sburlati 1986]
- Co2+ (may replace the activating effect of Mg2+); Rhizopus arrhizus [Salgado-Lugo 2016]
- Co2+ (optimal concentration is 5-20 mM); Amylomyces rouxii [Ruiz-Herrera 1977]
- Co2+ (significant stimulation); Choanephora cucurbitarum, Phascolomyces articulosus [Manocha 1985]
- Co2+ (slight stimulation); Umbelopsis vinacea [Peberdy 1975]
- Co2+ (stimulates); Mortierella pusilla, Mortierella candelabrum, Exophiala dermatitidis [Adjimani 1985, Wang 2002]
- K+ (slight increase in activity); Choanephora cucurbitarum, Phascolomyces articulosus [Manocha 1985]
- Mg2+; Aspergillus nidulans [Valdivieso 1999]
- Mg2+ (5 mM used in assay conditions); Rhizopus arrhizus [Salgado-Lugo 2016]
- Mg2+ (8-20 mM, 6fold stimulation); Neurospora crassa [Gow 1984]
- Mg2+ (Mg2+ or Mn2+ required); Amylomyces rouxii [Ruiz-Herrera 1977]
- Mg2+ (absolute requirement for a divalent cation. Mg2+, Mn2+ or Co2+. Optimum concentration for Mg2+ is 1-10 mM); Saccharomyces cerevisiae [Cabib 1987]
- Mg2+ (activates mutant Chs2DELTAN222); Saccharomyces cerevisiae [Martinez-Rucobo 2009]
- Mg2+ (best stimulator of Chs1. Mg2+ and Mn2+ lead to similar maximal stimulation of Chs2); Saccharomyces cerevisiae [Sburlati 1986]
- Mg2+ (divalent cation required); Coprinopsis cinerea [Gooday 1975]
- Mg2+ (divalent cation required for maximal activity, Mg2+ is most efficient); Neocallimastix frontalis [Gay 1989]
- Mg2+ (divalent cation required, chitin synthase 1 and 3 have a preference for Mg2+); Saccharomyces cerevisiae [Valdivieso 1999]
- Mg2+ (greatly stimulated by Mg2+, optimal concentration is 2.5 mM, half-maximal activity at 17 mM); Aspergillus nidulans [Ryder 1977]
- Mg2+ (low concentration of Mg2+ at 1.0-4.0 mmol/l significantly increase CHS activity, whereas 10.0 mmol/l or higher significantly inhibit CHS enzyme activity); Anopheles gambiae [Zhang 2013]
- Mg2+ (maximal activity in presence of 1 mM MgCl2); Neurospora crassa [Selitrennikoff 1979]
- Mg2+ (required); Apodachlya sp., Trichoplusia ni, Hyalophora cecropia, Absidia glauca, Coprinopsis cinerea, Artemia salina, Saccharomyces cerevisiae, Atrina rigida [Huizar 1985, Cohen 1982, Machida 1993, Montgomery 1984, Horst 1981, Kral 2015, Weiss 2013]
- Mg2+ (required for maximal activity); Aspergillus nidulans [Tatsuno 1997]
- Mg2+ (significant chitin synthase activity in the presence of Mg2+ or Mn2+, even without trypsin treatment); Saccharomyces cerevisiae [Uchida 1996]
- Mg2+ (stimulates); Athelia rolfsii, Umbelopsis vinacea, Artemia salina, Choanephora cucurbitarum, Phascolomyces articulosus, Mortierella pusilla, Mortierella candelabrum, Phycomyces blakesleeanus, Exophiala dermatitidis [Cohen 1986, Peberdy 1975, Horst 1981, Manocha 1985, Adjimani 1985, Nung Jan 1974, Wang 2002]
- Mg2+ (the best divalent cation stimulator of chitin synthase 1 and 2); Saccharomyces cerevisiae [Orlean 1987]
- Mn2+ (Mg2+ and Mn2+ lead to similar maximal stimulation of Chs2); Saccharomyces cerevisiae [Sburlati 1986]
- Mn2+ (Mn2+ or Mg2+ required); Amylomyces rouxii [Ruiz-Herrera 1977]
- Mn2+ (absolute requirement for a divalent cation. Mg2+, Mn2+ or Co2+); Saccharomyces cerevisiae [Cabib 1987]
- Mn2+ (activates the wild-type Chs2 and mutant Chs2DELTAN222); Saccharomyces cerevisiae [Martinez-Rucobo 2009]
- Mn2+ (dependent upon presence of divalent cation, Mn2+ is most effective); Botrytis cinerea [Causier 1994]
- Mn2+ (may replace the activating effect of Mg2+); Rhizopus arrhizus [Salgado-Lugo 2016]
- Mn2+ (required); Apodachlya sp. [Huizar 1985]
- Mn2+ (significant chitin synthase activity in the presence of Mg2+ or Mn2+, even without trypsin treatment); Saccharomyces cerevisiae [Uchida 1996]
- Mn2+ (significant stimulation); Choanephora cucurbitarum, Phascolomyces articulosus [Manocha 1985]
- Mn2+ (slight activation); Absidia glauca [Machida 1993]
- Mn2+ (slight stimulation); Artemia salina, Mortierella pusilla, Mortierella candelabrum [Horst 1981, Adjimani 1985]
- Mn2+ (stimulation); Exophiala dermatitidis [Wang 2002]

Activators (+):
- Chs2 is hyperactivated by a soluble yeast protease, addition of leupeptin, a serine and cysteine protease inhibitor, almost completely abolishes the stimulatory effect, while it does not affect the activity of Chs2 or Chs2DELTAN222 by itself; Saccharomyces cerevisiae [Martinez-Rucobo 2009]
- TslA alters CsmA localization and, consequently, its chitin synthase activity; Aspergillus fumigatus [Thammahong 2017]
- blockade of endocytosis, independent of Chs4p function, stops Chs3p internalization, triggering a significant increase in chitin synthesis, overview; Saccharomyces cerevisiae [Reyes 2007]
- ATP (0.25 mM activates by 33%, concentrations up to 0.5 mM stimulate); Phycomyces blakesleeanus [Nung Jan 1974]
- ATP (slight stimulation); Stomoxys calcitrans [Mayer 1980]
- chitodextrin F1 (5 mg/ml, 183% increase in activity); Aspergillus flavus [Moore 1976]
- chitodextrin F2 (5 mg/ml, 170% increase in activity); Aspergillus flavus [Moore 1976]
- diacetylchitobiose (activates); Coprinopsis cinerea [De Rousett-Hall 1975]
- Digitonin (causes a 5fold increase in total activity); Apodachlya sp. [Huizar 1985]
- Digitonin (chitin synthase 2 is maximally stimulated at the sharply defined digitonin to protein ratio of 0.042. Chitin synthase I is maximally active at a digitonin to protein ratio of 0.3-0.75); Saccharomyces cerevisiae [Orlean 1987]
- Digitonin (stimulates); Agaricus bisporus [Haenseler 1983]
- Digitonin (stimulates, both membrane-bound and dissociated chitin synthase show little activity in the absence of digitonin); Saprolegnia monoica [Leal-Morales 1997]
- GlcNAc; Umbelopsis vinacea, Saccharomyces cerevisiae, Aspergillus nidulans [Peberdy 1975, Kang 1984, Tatsuno 1997]
- GlcNAc (20 mM stimulates, allosteric activator); Neocallimastix frontalis [Gay 1989]
- GlcNAc (Km: 3.9 mM); Neurospora crassa [Gow 1984]
- GlcNAc (Km: 4.7 mM); Saccharomyces cerevisiae [Cabib 1987]
- GlcNAc (activates); Coprinopsis cinerea [De Rousett-Hall 1975]
- GlcNAc (no significant activation); Artemia salina [Horst 1981]
- GlcNAc (required); Hyalophora cecropia, Aspergillus flavus [Cohen 1982, Moore 1976]
- GlcNAc (slight increase in activity); Apodachlya sp. [Huizar 1985]
- GlcNAc (stimulates); Athelia rolfsii, Saccharomyces cerevisiae, Absidia glauca, Botrytis cinerea, Mortierella pusilla, Mortierella candelabrum, Phycomyces blakesleeanus, Amylomyces rouxii [Cohen 1986, Cabib 1987, Machida 1993, Causier 1994, Adjimani 1985, Nung Jan 1974, Ruiz-Herrera 1977]
- GlcNAc (stimulates both Chs1 and Chs2 about 3fold); Saccharomyces cerevisiae [Sburlati 1986]
- glucose (activates); Coprinopsis cinerea [De Rousett-Hall 1975]
- glucose (slight stimulation); Stomoxys calcitrans [Mayer 1980]
- lysophosphatidylserine (required, phosphatidylserine and lysophosphatidylserine are the best activators); Saccharomyces cerevisiae [Duran 1978]
- N-acetyl-alpha-D-glucosamine (stimulates CHS activity at 2.5 mM but inhibits enzyme activity at higher concentrations); Anopheles gambiae [Zhang 2013]
- N-acetyl-D-glucosamine (1.28fold stimulation of activity at 20 mM); Rhizopus arrhizus [Salgado-Lugo 2016]
- N-acetyl-D-glucosamine (GlcNAc and 2-acylamido analogues of GlcNAc stimulate formation of chitin oligosaccharides by yeast chitin synthase, and GlcNAc is transferred to the 2-acylamido analogues. Synthesis of chitin oligosaccharides is strongly dependent on inclusion of GlcNAc in chitin synthase incubations. Formation of both chitin oligosaccharides and insoluble chitin is also stimulated by GlcNAc2); Saccharomyces cerevisiae [Gyore 2014]
- N-butanoyl-D-glucosamine (stimulates formation of both chitin oligosaccharides and insoluble chitin from the 2-acylamido analogues of UDP-N-acetyl-alpha-D-glucosamine); Saccharomyces cerevisiae [Gyore 2014]
- N-Glycolyl-D-glucosamine (stimulates formation of both chitin oligosaccharides and insoluble chitin from the 2-acylamido analogues of UDP-N-acetyl-alpha-D-glucosamine); Saccharomyces cerevisiae [Gyore 2014]
- N-propanoyl-D-glucosamine (stimulates formation of both chitin oligosaccharides and insoluble chitin from the 2-acylamido analogues of UDP-N-acetyl-alpha-D-glucosamine); Saccharomyces cerevisiae [Gyore 2014]
- NH4+ (slight increase in activity); Choanephora cucurbitarum, Phascolomyces articulosus [Manocha 1985]
- Nystatin (0.05 mM, marked stimulation); Amylomyces rouxii [Rast 1981]
- papain (fairly good activator of Chs1, poor activator of Chs2); Saccharomyces cerevisiae [Sburlati 1986]
- phosphatidylethanolamine (stimulates); Neurospora crassa [Selitrennikoff 1979]
- phosphatidylinositol (stimulates); Neurospora crassa [Selitrennikoff 1979]
- phosphatidylserine (required, phosphatidylserine and lysophosphatidylserine are the best activators); Saccharomyces cerevisiae [Duran 1978]
- phosphatidylserine (stimulates); Neurospora crassa [Selitrennikoff 1979]
- Phospholipid (required, phosphatidylserine and lysophosphatidylserine are the best activators); Saccharomyces cerevisiae [Duran 1978]
- Pronase (stimulates both Chs1 and Chs2); Saccharomyces cerevisiae [Sburlati 1986]
- proteinase B (from Saccharomyces cerevisiae, stimulates Chs1, no effect on Chs2); Saccharomyces cerevisiae [Sburlati 1986]
- proteinase K (stimulates both Chs1 and Chs2); Saccharomyces cerevisiae [Sburlati 1986]
- Staphylococcus V8 protease (best activator of Chs2 in presence of Co2+, elicits little Mg2+-stimulatable activity); Saccharomyces cerevisiae [Sburlati 1986]
- Trypsin (activates); Apodachlya sp. [Huizar 1985]
- UDP-N-acetyl-alpha-D-glucosamine; Anopheles gambiae [Zhang 2013]

Inhibitors (-):
- (2S,3R,4R,5S)-2-[(1-ethylphosphonyl)-1,1-difluoromethyl]-3,4-dihydroxy-5-hydroxymethyl-pyrrolidine shows no inhibition at 8 mM. 2,5-dideoxy-2,5-imino-L-iditol shows no inhibition at 5 mM; Saccharomyces cerevisiae [Gautier-Lefebvre 2005]
- a pH-dependent, heat-stable inhibitor is present in the soluble cytoplasm from the mycelium; Umbelopsis vinacea [Peberdy 1975]
- design, synthesis and evaluation of 1-methyl-3-substituted quinazoline-2,4-dione derivatives as chitin synthase inhibitors and antifungal agents, NMR and mass spectrometry structure analysis, overview; Saccharomyces cerevisiae [Ji 2014]
- no in vitro inhibition by polyoxin D. Inhibition of chitin synthesis by the chemicals is not due to direct inhibition of chitin synthase in Anopheles gambiae; Anopheles gambiae [Zhang 2013]
- no inhibition by BAY SIR 8514; no inhibition by diflubenzuron; Hyalophora cecropia, Trichoplusia ni [Cohen 1982]
- no inhibition by diflubenzuron; Stomoxys calcitrans [Mayer 1980]
- no inhibition of chitin synthase 1 and 3 by methyllinderone, linderone, and kanakugiol from stem bark of Lindera erythrocarpa; Saccharomyces cerevisiae [Hwang 2007]
- purification of a soluble protein inhibitor from cytoplasm of Mucor rouxii, which forms part of the regulatory mechanism of chitin synthesis in the cells; Amylomyces rouxii [Lopez-Romero 1978]
- synthesis and biological evaluation of novel 3-substituted amino-4-hydroxylcoumarin derivatives as chitin synthase inhibitors and antifungal agents, overview. Most of the compounds have good inhibitory activity against CHS, in which the best compound with IC50 of 0.10 mmol/l has stronger activity than that of polyoxin B As far as the antifungal activity is concerned, most of the compounds possessed moderate to excellent activity against some representative pathogenic fungi. The most potent agent against Cryptococcus neoformans has a minimal inhibitory concentration (MIC) of 0.004 mg/ml. The compounds have negligible actions to some tested bacteria and are promising to develop selective antifungal agents; Cryptococcus neoformans [Ge 2016]
- synthesis and biological evaluation of phosphoramidate derivatives of coumarin as chitin synthase inhibitors and antifungal agents, overview; Candida tropicalis [Ji 2016]
- the absence of Chs4p renders CSIII functionally inactive, independently of Chs3p accumulation at the plasma membrane; Saccharomyces cerevisiae [Reyes 2007]
- (2R,3R,4R,5R)-2-[(1-ethylphosphonyl)-1,1-difluoromethyl]-3,4-dihydroxy-5-hydroxymethyl-pyrrolidine (IC50: 1.6 mM); Saccharomyces cerevisiae [Gautier-Lefebvre 2005]
- (2R,3R,4R,5S)-2-[(1-ethylphosphonyl)-1,1-difluoromethyl]-3,4-dihydroxy-5-hydroxymethyl-pyrrolidine (IC50: 38 mM); Saccharomyces cerevisiae [Gautier-Lefebvre 2005]
- (2S,3R,4R,5R)-2-[(1-ethylphosphonyl)-1,1-difluoromethyl]-3,4-dihydroxy-5-hydroxymethyl-pyrrolidine (IC50: 4.0 mM); Saccharomyces cerevisiae [Gautier-Lefebvre 2005]
- 1-(2,2-dibutyl-5-(3,5-dimethylphenyl)-1,3,4-oxadiazol-3(2H)-yl)ethanone (0.25 mM, about 30% residual activity); Saccharomyces cerevisiae [Ke 2009]
- 1-(2-(1-methyl-2,4-dioxo-1,2-dihydroquinazolin-3(4H)-yl)acetyl)pyrrolidine-2-carboxylic acid (75.5% inhibition at 0.3 mg/ml); Saccharomyces cerevisiae [Noureldin 2018]
- 1-[2,2-dibutyl-5-(2-chlorophenyl)-1,3,4-oxadiazol-3(2H)-yl]ethanone (0.25 mM, about 10% residual activity); Saccharomyces cerevisiae [Ke 2009]
- 1-[2,2-dibutyl-5-(4-chlorophenyl)-1,3,4-oxadiazol-3(2H)-yl]ethanone (0.25 mM, about 30% residual activity); Saccharomyces cerevisiae [Ke 2009]
- 1-[2,2-dibutyl-N-[(2,6-difluorophenyl)carbonyl]-5-(3,5-dimethylphenyl)-1,3,4-oxadiazol-3(2H)-yl]ethanone (0.25 mM, about 20% residual activity); Saccharomyces cerevisiae [Ke 2009]
- 1-[2,2-dibutyl-N-[(2-chlorophenyl)carbonyl]-5-(2,4-dichlorophenyl)-1,3,4-oxadiazol-3(2H)-yl]ethanone (0.25 mM, about 15% residual activity); Saccharomyces cerevisiae [Ke 2009]
- 1-[2,2-dibutyl-N-[(2-chlorophenyl)carbonyl]-5-(3,5-dimethylphenyl)-1,3,4-oxadiazol-3(2H)-yl]ethanone (0.25 mM, about 25% residual activity); Saccharomyces cerevisiae [Ke 2009]
- 1-Geranyl-2-methylbenzimidazole (weak); Athelia rolfsii [Cohen 1986]
- 2,2'-methylenebis(3,4,6-trichlorophenol) (0.25 mM, 56% inhibition); Coprinopsis cinerea [Pfefferle 1990]
- 2,3,5,6-Tetrachloro-4-methoxyphenol (0.25 mM, 48% inhibition); Coprinopsis cinerea [Pfefferle 1990]
- 2,5-dideoxy-2,5-imino-D-glucitol (IC50: 5.7 mM); Saccharomyces cerevisiae [Gautier-Lefebvre 2005]
- 2-((2-hydroxy-3-(1-methyl-2,4-dioxo-1,2-dihydroquinazolin-3(4H)-yl)propyl)(methyl)amino)-N,N-dipropylacetamide; Saccharomyces cerevisiae [Ji 2014]
- 2-((2-hydroxy-3-(1-methyl-2,4-dioxo-1,2-dihydroquinazolin-3(4H)-yl)propyl)(methyl)amino)-N-(2-nitrophenyl)acetamide; Saccharomyces cerevisiae [Ji 2014]
- 2-((2-hydroxy-3-(1-methyl-2,4-dioxo-1,2-dihydroquinazolin-3(4H)-yl)propyl)(methyl)amino)-N-(3-nitrophenyl)acetamide; Saccharomyces cerevisiae [Ji 2014]
- 2-((2-hydroxy-3-(1-methyl-2,4-dioxo-1,2-dihydroquinazolin-3(4H)-yl)propyl)(methyl)amino)-N-(4-(trifluoromethyl)phenyl)acetamide; Saccharomyces cerevisiae [Ji 2014]
- 2-((2-hydroxy-3-(1-methyl-2,4-dioxo-1,2-dihydroquinazolin-3(4H)-yl)propyl)(methyl)amino)-N-(4-methoxyphenyl)acetamide; Saccharomyces cerevisiae [Ji 2014]
- 2-((2-hydroxy-3-(1-methyl-2,4-dioxo-1,2-dihydroquinazolin-3(4H)-yl)propyl)(methyl)amino)-N-(4-nitrophenyl)acetamide; Saccharomyces cerevisiae [Ji 2014]
- 2-((2-hydroxy-3-(1-methyl-2,4-dioxo-1,2-dihydroquinazolin-3(4H)-yl)propyl)(methyl)amino)-N-(ptolyl)acetamide; Saccharomyces cerevisiae [Ji 2014]
- 2-((2-hydroxy-3-(1-methyl-2,4-dioxo-1,2-dihydroquinazolin-3(4H)-yl)propyl)(methyl)amino)-N-methyl-N-phenylacetamide; Saccharomyces cerevisiae [Ji 2014]
- 2-((2-hydroxy-3-(1-methyl-2,4-dioxo-1,2-dihydroquinazolin-3(4H)-yl)propyl)(methyl)amino)-N-phenylacetamide; Saccharomyces cerevisiae [Ji 2014]
- 2-(2-(1-methyl-2,4-dioxo-1,2-dihydroquinazolin-3(4H)-yl)acetamido)-3-(4-(2-(1-methyl-2,4-dioxo-1,2-dihydroquinazolin-3(4H)-yl)acetoxy)phenyl)propanoic acid (65.3% inhibition at 0.3 mg/ml); Saccharomyces cerevisiae [Noureldin 2018]
- 2-(2-(1-methyl-2,4-dioxo-1,2-dihydroquinazolin-3(4H)-yl)acetamido)-3-phenylpropanoic acid; Saccharomyces cerevisiae [Noureldin 2018]
- 2-(2-(1-methyl-2,4-dioxo-1,2-dihydroquinazolin-3(4H)-yl)acetamido)-4-(methylthio)butanoic acid; Saccharomyces cerevisiae [Noureldin 2018]
- 2-(2-(1-methyl-2,4-dioxo-1,2-dihydroquinazolin-3(4H)-yl)acetamido)acetic acid; Saccharomyces cerevisiae [Noureldin 2018]
- 2-(2-(1-methyl-2,4-dioxo-1,2-dihydroquinazolin-3(4H)-yl)acetamido)butanoic acid; Saccharomyces cerevisiae [Noureldin 2018]
- 2-(2-(1-methyl-2,4-dioxo-1,2-dihydroquinazolin-3(4H)-yl)acetamido)propanoic acid; Saccharomyces cerevisiae [Noureldin 2018]
- 3,5-Dichloro-4-methoxybenzaldehyde (0.25 mM, 17% inhibition); Coprinopsis cinerea [Pfefferle 1990]
- 3,5-Dichloro-4-methoxybenzyl alcohol (0.25 mM, 40% inhibition); Coprinopsis cinerea [Pfefferle 1990]
- 3,5-Dichlorobenzyl alcohol (0.25 mM, 15% inhibition); Coprinopsis cinerea [Pfefferle 1990]
- 3-(1H-imidazol-5-yl)-2-(2-(1-methyl-2,4-dioxo-1,2-dihydroquinazolin-3(4H)-yl)acetamido)propanoic acid (61.5% inhibition at 0.3 mg/ml); Saccharomyces cerevisiae [Noureldin 2018]
- 3-(1H-indol-3-yl)-2-(2-(1-methyl-2,4-dioxo-1,2-dihydroquinazolin-3(4H)-yl)acetamido)propanoic acid; Saccharomyces cerevisiae [Noureldin 2018]
- 3-(2-(1-methyl-2,4-dioxo-1,2-dihydroquinazolin-3(4H)-yl)acetamido)propanoic acid; Saccharomyces cerevisiae [Noureldin 2018]
- 3-(2-hydroxy-3-(methyl(2-oxo-2-(piperidin-1-yl)ethyl)amino)propyl)-1-methylquinazoline-2,4(1H,3H)-dione; Saccharomyces cerevisiae [Ji 2014]
- 3-hydroxy-2-(2-(1-methyl-2,4-dioxo-1,2-dihydroquinazolin-3(4H)-yl)acetamido)propanoic acid; Saccharomyces cerevisiae [Noureldin 2018]
- 3-methyl-2-(2-(1-methyl-2,4-dioxo-1,2-dihydroquinazolin-3(4H)-yl)acetamido)butanoic acid; Saccharomyces cerevisiae [Noureldin 2018]
- 4-(2-(1-methyl-2,4-dioxo-1,2-dihydroquinazolin-3(4H)-yl)acetamido)butanoic acid (68.2% inhibition at 0.3 mg/ml); Saccharomyces cerevisiae [Noureldin 2018]
- 4-methyl-2-(2-(1-methyl-2,4-dioxo-1,2-dihydroquinazolin-3(4H)-yl)acetamido)pentanoic acid; Saccharomyces cerevisiae [Noureldin 2018]
- 5'-(N-succinyl)-5'-amino-5'-deoxyuridine; Saccharomyces cerevisiae [Kral 2015]
- 5'-(N-succinyl)-5'-amino-5'-deoxyuridine methyl ester (inhibits the yeast enzyme, and exhibits synergistic interaction with caspofungin against Candida albicans); Saccharomyces cerevisiae [Kral 2015]
- 5'-(N-succinylglycyl)-5'-amino-5'-deoxyuridine; Saccharomyces cerevisiae [Kral 2015]
- 5'-(N-succinylglycyl)-5'-amino-5'-deoxyuridine methyl ester; Saccharomyces cerevisiae [Kral 2015]
- 5'-deoxy-5'-(glycylamino)uridine; Saccharomyces cerevisiae [Kral 2015]
- 5'-UDP; Tribolium castaneum [Cohen 1980]
- 5-(4-(2-hydroxy-3-((2-methoxyphenyl)amino)propyl)piperazin-1-yl)-2-oxo-1,2,3,4-tetrahydroquinoline hydrochloride; Saccharomyces cerevisiae [Ji 2019]
- 5-(4-(2-hydroxy-3-((4-methoxyphenyl)amino)propyl)piperazin-1-yl)-2-oxo-1,2,3,4-tetrahydroquinoline hydrochloride; Saccharomyces cerevisiae [Ji 2019]
- 5-(4-(2-hydroxy-3-(1H-imidazol-1-yl)propyl)piperazin-1-yl)-2-oxo-1,2,3,4-tetrahydroquinoline hydrochloride; Saccharomyces cerevisiae [Ji 2019]
- 5-(4-(2-hydroxy-3-(4H-1,2,4-triazol-4-yl)propyl)piperazin-1-yl)-2-oxo-1,2,3,4-tetrahydroquinoline hydrochloride; Saccharomyces cerevisiae [Ji 2019]
- 5-(4-(2-hydroxy-3-(naphthalen-1-ylamino)propyl)piperazin-1-yl)-2-oxo-1,2,3,4-tetrahydroquinoline hydrochloride; Saccharomyces cerevisiae [Ji 2019]
- 5-(4-(2-hydroxy-3-(o-tolylamino)propyl)piperazin-1-yl)-2-oxo-1,2,3,4-tetrahydroquinoline hydrochloride; Saccharomyces cerevisiae [Ji 2019]
- 5-(4-(2-hydroxy-3-(p-tolylamino)propyl)piperazin-1-yl)-2-oxo-1,2,3,4-tetrahydroquinoline hydrochloride; Saccharomyces cerevisiae [Ji 2019]
- 5-(4-(2-hydroxy-3-(phenylamino)propyl)piperazin-1-yl)-2-oxo-1,2,3,4-tetrahydroquinoline hydrochloride; Saccharomyces cerevisiae [Ji 2019]
- 5-(4-(2-hydroxy-3-(piperazin-1-yl)propyl)piperazin-1-yl)-2-oxo-1,2,3,4-tetrahydroquinoline hydrochloride; Saccharomyces cerevisiae [Ji 2019]
- 5-(4-(2-hydroxy-3-(piperidin-1-yl)propyl)piperazin-1-yl)-2-oxo-1,2,3,4-tetrahydroquinoline hydrochloride; Saccharomyces cerevisiae [Ji 2019]
- 5-(4-(2-hydroxy-3-(pyrrolidin-1-yl)propyl)piperazin-1-yl)-2-oxo-1,2,3,4-tetrahydroquinoline hydrochloride; Saccharomyces cerevisiae [Ji 2019]

References:
[Sburlati 1986] Sburlati, A.; Cabib, E. Chitin synthetase 2, a presumptive participant in septum formation in Saccharomyces cerevisiae (1986), J. Biol. Chem., 261, 15147-15152.
[Cohen 1986] Cohen, E.; Elster, I.; Chet, I. Properties and inhibition of Sclerotium rolfsii chitin synthetase (1986), Pestic. Sci., 17, 175-182.
[Huizar 1985] Huizar, H.E.; Aronson, J.M. Chitin synthase of Apodachlya (1985), Exp. Mycol., 9, 302-309.
[Selitrennikoff 1985] Selitrennikoff, C.P. Chitin synthetase activity of Neurospora crassa (1985), Exp. Mycol., 9, 179-182.
[Selitrennikoff 1984] Selitrennikoff, C.P. Calcofluor white inhibits Neurospora chitin synthetase activity (1984), Exp. Mycol., 8, 269-272.
[Haenseler 1983] Haenseler, E.; Nyhlen, L.E.; Rast, D.M. Isolation and properties of chitin synthetase from Agaricus bisporus (1983), Exp. Mycol., 7, 17-30.
[Cohen 1982] Cohen, E.; Casida, J.E. Properties and inhibition of insect integumental chitin synthetase (1982), Pestic. Biochem. Physiol., 17, 301-306.
[Mayer 1980] Mayer, R.T.; Chen, A.C.; DeLoach, J.R. Characterization of a chitin synthase from the stable fly, Stomoxys calcitrans (1980), Insect Biochem., 10, 549-556.
[Cohen 1980] Cohen, E.; Casida, J.E. Properties of Tribolium gut chitin synthetase (1980), Pestic. Biochem. Physiol., 13, 121-128.
[Cabib 1987] Cabib, E.; Kang, M.S.; Au-Young, J. Chitin synthase from Saccharomyces cerevisiae (1987), Methods Enzymol., 138, 643-649.
[Pfefferle 1990] Pfefferle, W.; Anke, H.; Bross, M.; Steglich, W. Inhibition of solubilized chitin synthase by chlorinated aromatic compounds isolated from Mushroom cultures (1990), Agric. Biol. Chem., 54, 1381-1384.
[Gay 1989] Gay, L.; Hebraud, M.; Girard, V.; Fevre, M. Chitin synthase activity from Neocallimastix frontalis, an anaerobic rumen fungus (1989), J. Gen. Microbiol., 135, 279-283.
[Machida 1993] Machida, S.; Saito, M. Purification and characterization of membrane-bound chitin synthase (1993), J. Biol. Chem., 268, 1702-1707.
[Cabib 1991] Cabib, E. Differential inhibition of chitin synthetases 1 and 2 from Saccharomyces cerevisiae by polyoxin D and nikkomycins (1991), Antimicrob. Agents Chemother., 35, 170-173.
[Faehnrich 1981] Faehnrich, M.; Ahlers, J. Improved assay and mechanism of the reaction catalyzed by the chitin synthase from Saccharomyces cerevisiae (1981), Eur. J. Biochem., 121, 113-118.
[Gow 1984] Gow, L.A.; Selitrennikoff, C.P. Chitin synthetase of Neurospora crassa: inhibition by nikkomycin, polyoxin B, and UDP (1984), Curr. Microbiol., 11, 211-216.
[Hardy 1983] Hardy, J.C.; Gooday, G.W. Stability and zymogenic nature of chitin synthase from Candida albicans (1983), Curr. Microbiol., 9, 51-54.
[Causier 1994] Causier, B.E.; Milling, R.J.; Foster, S.G.; Adams, D.J. Characterization of chitin synthase from Botrytis cinerea (1994), Microbiology, 140, 2199-2205.
[Ulane 1976] Ulane, R.E.; Cabib, E. The activating system of chitin synthetase from Saccharomyces cerevisiae. Purification and properties of the activating factor (1976), J. Biol. Chem., 251, 3367-3374.
[Selitrennikoff 1979] Selitrennikoff, C.P. Chitin synthase activity from the slime variant of Neurospora crassa (1979), Biochim. Biophys. Acta, 571, 224-232.
[Lopez-Romero 1978] Lopez-Romero, E.; Ruiz-Herrera, J.; Bartnicki-Garcia, S. Purification and properties of an inhibitory protein of chitin synthetase from Mucor rouxii (1978), Biochim. Biophys. Acta, 525, 338-345.
[Ryder 1977] Ryder, N.S.; Peberdy, J.F. Chitin synthase in Aspergillus nidulans: properties and proteolytic activation (1977), J. Gen. Microbiol., 99, 69-76.
[Rast 1981] Rast, D.M.; Bartnicki-Garcia, S. Effects of amphotericin B, nystatin, and other polyene antibiotics on chitin synthase (1981), Proc. Natl. Acad. Sci. USA, 78, 1233-1236.
[Peberdy 1975] Peberdy, J.F.; Moore, P.M. Chitin synthase in Mortierella vinacea: properties, cellular location and synthesis in growing cultures (1975), J. Gen. Microbiol., 90, 228-236.
[Gooday 1975] Gooday, G.W.; de Rousset-Hall, A. Properties of chitin synthetase from Coprinus cinereus (1975), J. Gen. Microbiol., 89, 137-145.
[De Rousett-Hall 1975] De Rousett-Hall, A.; Gooday, G.W. A kinetic study of a solubilized chitin synthetase preparation from Coprinus cinereus (1975), J. Gen. Microbiol., 89, 146-154.
[Montgomery 1984] Montgomery, G.W.G.; Adams, D.J.; Gooday, G.W. Studies on the purification of chitin synthase from Coprinus cinereus (1984), J. Gen. Microbiol., 130, 291-297.
[Moore 1976] Moore, P.M.; Peberdy, J.F. A particulate chitin synthase from Aspergillus flavus Link: the properties, location, and levels of activity in mycelium and regenerating protoplast preparations (1976), Can. J. Microbiol., 22, 915-921.
[Duran 1978] Duran, A.; Cabib, E. Solubilization and partial purification of yeast chitin synthetase. Confirmation of the zymogenic nature of the enzyme (1978), J. Biol. Chem., 253, 4419-4425.
[Horst 1981] Horst, M.N. The biosynthesis of crustacean chitin by a microsomal enzyme from larval brine shrimp (1981), J. Biol. Chem., 256, 1412-1419.
[Manocha 1985] Manocha, M.S.; Begum, A. Properties of chitin synthase from mucoraceous hosts of a mycoparasite (1985), Can. J. Microbiol., 31, 6-12.
[Adjimani 1985] Adjimani, J.P.; Manocha, M.S. A comparative study of properties of chitin synthase from two Mortierella species (1985), Can. J. Microbiol., 31, 1035-1040.
[Orlean 1987] Orlean, P. Two chitin synthases in Saccharomyces cerevisiae (1987), J. Biol. Chem., 262, 5732-5739.
[Kang 1984] Kang, M.S.; Elango, N.; Mattia, E.; Au-Young, J.; Robbins, P.W.; Cabib, E. Isolation of chitin synthetase from Saccharomyces cerevisiae. Purification of an enzyme by entrapment in the reaction product (1984), J. Biol. Chem., 259, 14966-14972.
[Nung Jan 1974] Nung Jan, Y. Properties and cellular localization of chitin synthetase in Phycomyces blakesleeanus (1974), J. Biol. Chem., 249, 1973-1979.
[Ruiz-Herrera 1977] Ruiz-Herrera, J.; Lopez-Romero, E.; Bartnicki-Garcia, S. Properties of chitin synthetase in isolated chitosomes from yeast cells of Mucor rouxii (1977), J. Biol. Chem., 252, 3338-3343.
[Leal-Morales 1994a] Leal-Morales, C.A.; Bracker, C.E.; Bartnicki-Garcia, S. Distribution of chitin synthetase and various membrane marker enzymes in chitosomes and other organelles of the slime mutant of Neurospora crassa (1994), Exp. Mycol., 18, 168-179.
[Valdivieso 1999] Valdivieso, M.H.; Duran, A.; Roncero, C. Chitin synthases in yeast and fungi (1999), EXS, 87, 55-69.
[Tatsuno 1997] Tatsuno, K.; Yamada-Okabe, H.; Takagi, M.; Arisawa, M.; Sudoh, M. Properties of yeast expressed Aspergillus nidulans chitin synthase B which is essential for hyphal growth (1997), FEMS Microbiol. Lett., 149, 279-284.
[Uchida 1996] Uchida, Y.; Shimmi, O.; Sudoh, M.; Arisawa, M.; Yamada-Okabe, H. Characterization of chitin synthase 2 of Saccharomyces cerevisiae II: Both full size and processed enzymes are active for chitin synthesis (1996), J. Biochem., 119, 659-666.
[Lucero 2002] Lucero, H.A.; Kuranda, M.J.; Bulik, D.A. A nonradioactive, high throughput assay for chitin synthase activity (2002), Anal. Biochem., 305, 97-105.
[Wang 2002] Wang, Z.; Szaniszlo, P.J. Characterization of WdChs3p, a class III chitin synthase, of Wangiella (Exophiala) dermatitidis, overexpressed in Saccharomyces cerevisiae (2002), Med. Mycol., 40, 283-289.
[Leal-Morales 1994b] Leal-Morales, C.A.; Bracker, C.E.; Bartnicki-Garcia, S. Subcellular localization, abundance and stability of chitin synthetases 1 and 2 from Saccharomyces cerevisiae (1994), Microbiology, 140, 2207-2216.
[Nagahashi 1995] Nagahashi, S.; Sudoh, M.; Ono, N.; Sawada, R.; Yamaguchi, E.; Uchida, Y.; Mio, T.; Takagi, M.; Arisawa, M.; Yamada-Okabe, H. Characterization of chitin synthase 2 of Saccharomyces cerevisiae. Implication of two highly conserved domains as possible catalytic sites (1995), J. Biol. Chem., 270, 13961-13967.
[Muller 2002] Muller, C.; McIntyre, M.; Hansen, K.; Nielsen, J. Metabolic engineering of the morphology of Aspergillus oryzae by altering chitin synthesis (2002), Appl. Environ. Microbiol., 68, 1827-1836.
[Kawasaki 2002] Kawasaki, T.; Tanaka, M.; Fujie, M.; Usami, S.; Sakai, K.; Yamada, T. Chitin synthesis in chlorovirus CVK2-infected Chlorella cells (2002), Virology, 302, 123-131.
[Harris 2000] Harris, M.T.; Lai, K.; Arnold, K.; Martinez, H.F.; Specht, C.A.; Fuhrman, J.A. Chitin synthase in the filarial parasite, Brugia malayi (2000), Mol. Biochem. Parasitol., 111, 351-362.
[Leal-Morales 1997] Leal-Morales, C.A.; Gay, L.; Fevre, M.; Bartnicki-Garcia, S. The properties and localization of Saprolegnia monoica chitin synthase differ from those of other fungi (1997), Microbiology, 143, 2473-2483.
[Bulik 2003] Bulik, D.A.; Olczak, M.; Lucero, H.A.; Osmond, B.C.; Robbins, P.W.; Specht, C.A. Chitin synthesis in Saccharomyces cerevisiae in response to supplementation of growth medium with glucosamine and cell wall stress (2003), Eukaryot. Cell, 2, 886-900.
[Gautier-Lefebvre 2005] Gautier-Lefebvre, I.; Behr, J.B.; Guillerm, G.; Muzard, M. Iminosugars as glycosyltransferase inhibitors: synthesis of polyhydroxypyrrolidines and their evaluation on chitin synthase activity (2005), Eur. J. Med. Chem., 40, 1255-1261.
[Martinez-Rucobo 2009] Martinez-Rucobo, F.W.; Eckhardt-Strelau, L.; Terwisscha van Scheltinga, A.C. Yeast chitin synthase 2 activity is modulated by proteolysis and phosphorylation (2009), Biochem. J., 417, 547-554.
[Kang 2008] Kang, T.H.; Hwang, E.I.; Yun, B.S.; Shin, C.S.; Kim, S.U. Chitin synthase 2 inhibitory activity of O-methyl pisiferic acid and 8,20-dihydroxy-9(11),13-abietadien-12-one, isolated from Chamaecyparis pisifera (2008), Biol. Pharm. Bull., 31, 755-759.
[Reyes 2007] Reyes, A.; Sanz, M.; Duran, A.; Roncero, C. Chitin synthase III requires Chs4p-dependent translocation of Chs3p into the plasma membrane (2007), J. Cell Sci., 120, 1998-2009.
[Hwang 2007] Hwang, E.I.; Lee, Y.M.; Lee, S.M.; Yeo, W.H.; Moon, J.S.; Kang, T.H.; Park, K.D.; Kim, S.U. Inhibition of chitin synthase 2 and antifungal activity of lignans from the stem bark of Lindera erythrocarpa (2007), Planta Med., 73, 679-682.
[Ke 2009] Ke, S.; Liu, F.; Wang, N.; Yang, Q.; Qian, X. 1,3,4-Oxadiazoline derivatives as novel potential inhibitors targeting chitin biosynthesis: Design, synthesis and biological evaluation (2009), Bioorg. Med. Chem. Lett., 19, 332-335.
[Kral 2015] Kral, K.; Bieg, T.; Nawrot, U.; W?odarczyk, K.; Lalik, A.; Hahn, P.; Wandzik, I. New monomeric and dimeric uridinyl derivatives as inhibitors of chitin synthase (2015), Bioorg. Chem., 61, 13-20.
[Ji 2014] Ji, Q.; Yang, D.; Wang, X.; Chen, C.; Deng, Q.; Ge, Z.; Yuan, L.; Yang, X.; Liao, F. Design, synthesis and evaluation of novel quinazoline-2,4-dione derivatives as chitin synthase inhibitors and antifungal agents (2014), Bioorg. Med. Chem., 22, 3405-3413.
[Ji 2016] Ji, Q.; Ge, Z.; Ge, Z.; Chen, K.; Wu, H.; Liu, X.; Huang, Y.; Yuan, L.; Yang, X.; Liao, F. Synthesis and biological evaluation of novel phosphoramidate derivatives of coumarin as chitin synthase inhibitors and antifungal agents (2016), Eur. J. Med. Chem., 108, 166-176.
[Zhang 2013] Zhang, X.; Yan Zhu, K. Biochemical characterization of chitin synthase activity and inhibition in the African malaria mosquito, Anopheles gambiae (2013), Insect Sci., 20, 158-166.
[Gyore 2014] Gyore, J.; Parameswar, A.R.; Hebbard, C.F.; Oh, Y.; Bi, E.; Demchenko, A.V.; Price, N.P.; Orlean, P. 2-Acylamido analogues of N-acetylglucosamine prime formation of chitin oligosaccharides by yeast chitin synthase 2 (2014), J. Biol. Chem., 289, 12835-12841.
[Ge 2016] Ge, Z.; Ji, Q.; Chen, C.; Liao, Q.; Wu, H.; Liu, X.; Huang, Y.; Yuan, L.; Liao, F. Synthesis and biological evaluation of novel 3-substituted amino-4-hydroxylcoumarin derivatives as chitin synthase inhibitors and antifungal agents (2016), J. Enzyme Inhib. Med. Chem., 31, 219-228.
[Weiss 2013] Weiss, I.M.; Lueke, F.; Eichner, N.; Guth, C.; Clausen-Schaumann, H. On the function of chitin synthase extracellular domains in biomineralization (2013), J. Struct. Biol., 183, 216-225.
[Noureldin 2018] Noureldin, N.A.; Kothayer, H.; Lashine, E.M.; Baraka, M.M.; Huang, Y.; Li, B.; Ji, Q. Design, synthesis and biological evaluation of novel quinazoline-2,4-diones conjugated with different amino acids as potential chitin synthase inhibitors (2018), Eur. J. Med. Chem., 152, 560-569 .
[Ji 2019] Ji, Q.; Deng, Q.; Li, B.; Li, B.; Shen, Y. Design, synthesis and biological evaluation of novel 5-(piperazin-1-yl)quinolin-2(1H)-one derivatives as potential chitin synthase inhibitors and antifungal agents (2019), Eur. J. Med. Chem., 180, 204-212 .
[Brown 2016] Brown, C.; Szpryngiel, S.; Kuang, G.; Srivastava, V.; Ye, W.; McKee, L.S.; Tu, Y.; Maeler, L.; Bulone, V. Structural and functional characterization of the microtubule interacting and trafficking domains of two oomycete chitin synthases (2016), FEBS J., 283, 3072-3088 .
[Salgado-Lugo 2016] Salgado-Lugo, H.; Sanchez-Arreguin, A.; Ruiz-Herrera, J. Heterologous expression of an active chitin synthase from Rhizopus oryzae (2016), Fungal Genet. Biol., 97, 10-17 .
[Xu 2017] Xu, G.; Zhang, J.; Lyu, H.; Liu, J.; Ding, Y.; Feng, Q.; Song, Q.; Zheng, S. BmCHSA-2b, a Lepidoptera specific alternative splicing variant of epidermal chitin synthase, is required for pupal wing development in Bombyx mori (2017), Insect Biochem. Mol. Biol., 87, 117-126 .
[Thammahong 2017] Thammahong, A.; Caffrey-Card, A.K.; Dhingra, S.; Obar, J.J.; Cramer, R.A. Aspergillus fumigatus trehalose-regulatory subunit homolog moonlights to mediate cell wall homeostasis through modulation of chitin synthase activity (2017), mBio, 8, e00056-17 .
[Zhai 2017] Zhai, Y.; Fan, X.; Yin, Z.; Yue, X.; Men, X.; Zheng, L.; Zhang, W. Identification and functional analysis of chitin synthase A in oriental armyworm, Mythimna separata (2017), Proteomics, 17, 1700165 .